Text mining of the figure suggests these Homo sapiens genes: SLC2A14, SLC5A1, SLC2A1, SLC2A7, SLC2A11, SLC2A9, SLC2A10, SLC2A5, SLC2A3, SLC2A6, SLC2A2, SLC2A4, SLC2A8, SLC5A4, SLC5A2, SLC5A9, SLC45A1, PGLS, G6PD, PGD, TALDO1, RPE, RPIA, TKT, ALDOB, ALDOA, ALDOC, ENO1, ENO2, ENO3, GPI, GAPDHS, PGAM1, PGAM2, PGK1, PGK2, GCK, HK1, HK2, HK3, PFKL, PFKP, FBP1, FBP2, PCK1, DLAT, GOT1, DLD, GOT2, LDHB, LDHAL6B, LDHA, MDH2, MDH1, LDHC, PDHA1, PC, PDHA2, PDK1, PDHB, PDHX, PDK4, PDK3, PDK2, PDP2, PDP1, ACO2, IDH2, CS, FH, DLST, OGDH, IDH3G, IDH3B, SDHB, SDHC, SDHD, SDHA, SUCLG2, SUCLA2, SUCLG1

Caption: Schematic illustration of the metabolic pathway of the catalysis of glucose into ribose and energy (ATP) and the main genes involved in these processes
Paper: Association of SNPs in carbohydrate metabolism genes with insulin resistance indicators in the Mexican population. Andrea Méndez-García, et al. Nutr Metab (Lond). 2025;22(NA). PMC12210724, F1
Pathway figure: Association of SNPs in carbohydrate metabolism genes with insulin resistance indicators in the Mexican population
